MNXR205059: reaction in the MetaNetX namespace

Reaction: 12Z,15Z,18Z,21Z-Tetracosatetraenoic Acid (MNXM1560476) [side 1] = 12Z,15Z,18Z,21Z-Tetracosatetraenoic Acid (MNXM1560476) [side 2]
Mass and charge balanced. Transport between compartments.
Compounds:
- 12Z,15Z,18Z,21Z-Tetracosatetraenoic Acid (MNXM1560476; vmhM:M00315), C24H39O2, charge -1, SMILES CCC=CCC=CCC=CCC=CCCCCCCCCCCC(=O)[O-]

The same reaction in each source database:
- VMH HMR_0392: 12Z,15Z,18Z,21Z-Tetracosatetraenoic Acid [extracellular] => 12Z,15Z,18Z,21Z-Tetracosatetraenoic Acid [cytosol]
- VMH HMR_9755: 12Z,15Z,18Z,21Z-Tetracosatetraenoic Acid [lysosome] => 12Z,15Z,18Z,21Z-Tetracosatetraenoic Acid [cytosol]
